lactofen
Homo sapiens, Comparative Toxicogenomics Database, MeSH C055370

Lactofen results in increased activity of protein:
- PPARA (PMID 20143881)

Effects on cell and tissue processes:
- lactofen affects aldosterone secretion, in Adrenal Cortex, Cell Line (PMID 31524045)
- [lactofen affects aldosterone secretion] which results in decreased secretion of Aldosterone, in Adrenal Cortex, Cell Line (PMID 31524045)
